Data on one enzyme class from the literature (BRENDA) (part 1 of 5)
Reaction: NAD+ + (ADP-D-ribosyl)n-acceptor = nicotinamide + (ADP-D-ribosyl)n+1-acceptor + H+

Ushiro, H.; Yokoyama, Y.; Shizuta, Y. Purification and characterization of poly (ADP-ribose) synthetase from human placenta (1987), J. Biol. Chem., 262, 2352-2357.
Organisms: Homo sapiens
Substrates and products: NAD+ + (ADP-D-ribosyl)n-acceptor -> nicotinamide + (ADP-D-ribosyl)n+1-acceptor (poly(ADP-ribosyl)ation of histone H1); NAD+ + (ADP-D-ribosyl)n-acceptor -> nicotinamide + (ADP-D-ribosyl)n+1-acceptor (catalyzes poly(ADP-ribosyl)ation of the synthetase itself, automodification)
Metals and ions: Ba2+ (enhances activity); Mg2+ (enhances both the automodification and poly(ADP-ribosyl)ation of histone H1); Sr2+ (enhances activity)
Activators (+): DNA (absolute requirement)
Inhibitors (-): 3-aminobenzamide (1 mM, 99% inhibition); 3-aminobenzoic acid (1 mM, 12% inhibition); Cu2+; Hg2+; nicotinamide (1 mM, 93% inhibition); PCMB (complete); Zn2+
Specific activity: 1.02 µmol/min/mg
Source tissue: placenta
Subunits: monomer (1 * 116000, SDS-PAGE)
Molecular weight: 116000 Da (1 * 116000, SDS-PAGE)
pH optimum: 8.5 (reaction with histone in presence of DNA, 0.1 M glycine-NaOH buffer); 8.7 (reaction with histone in presence of DNA, 0.1 M Tris-HCl buffer)

Burtscher, H.J.; Klocker, H.; Schneider, R.; Auer, B.; Hirsch-Kauffmann, M.; Schweiger, M. ADP-ribosyltransferase from Helix pomatia. Purification and characterization (1987), Biochem. J., 248, 859-864.
Organisms: Helix pomatia
Substrates and products: NAD+ + (ADP-D-ribosyl)n-acceptor -> nicotinamide + (ADP-D-ribosyl)n+1-acceptor (poly(ADP-ribosyl)ation of histone)
Inhibitors (-): 3-aminobenzamide (1 mM, 98% inhibition); 3-Methoxybenzamide (1 mM, 98% inhibition); Caffeine (1 mM, 23% inhibition); nicotinamide (1 mM, 91% inhibition); Theobromine (1 mM, 76% inhibition); theophylline (1 mM, 72% inhibition); thymidine (1 mM, 70% inhibition)
KM: 0.0267 mM for NAD+
Specific activity: 0.0545 µmol/min/mg
Source tissue: foot
pH optimum: 8
Temperature optimum: 18 °C
Purification: partial

Kofler, B.; Wallraff, E.; Herzog, H.; Schneider, R.; Auer, B.; Schweiger, M. Purification and characterization of NAD+:ADP-ribosyltransferase (polymerizing) from Dictyostelium discoideum (1993), Biochem. J., 293, 275-281.
Organisms: Dictyostelium discoideum
Substrates and products: NAD+ + (ADP-D-ribosyl)n-acceptor -> nicotinamide + (ADP-D-ribosyl)n+1-acceptor (poly(ADP-ribosyl)ation of histone H1)
Activators (+): DNA (absolute requirement)
Inhibitors (-): 2,3-dihydro-5-hydroxy-1,4-phthalazinedione (0.001 mM, 95% inhibition of the 116000 Da enzyme); 3-aminobenzamide; 3-Aminophthalhydrazide (0.1 mM, 98% inhibition of the 116000 Da enzyme); 3-Guanidinobenzamide (0.1 mM, 71% inhibition of the 116000 Da enzyme); 3-Hydroxybenzamide (0.1 mM, 89% inhibition of the 116000 Da enzyme); 3-Methoxybenzamide (0.01 mM, 85% inhibition of the 116000 Da enzyme, 84% inhibition of the 90000 Da enzyme; 1 mM, 96% inhibition of the 116000 Da enzyme, 95% inhibition of the 90000 Da enzyme); Alpha-NAD+ (0.5 mM, 40% inhibition of the 116000 Da enzyme, 44% inhibition of the 90000 Da enzyme); Caffeine (1 mM, 86% inhibition of the 116000 Da enzyme, 57% inhibition of the 90000 Da enzyme); GTP(gammaS) (in presence of Mg2+); KCl (100 mM, 85% inhibition of the 90000 Da enzyme); nicotinamide (1 mM, 96% inhibition of the 116000 Da enzyme, 95% inhibition of the 90000 Da enzyme); theophylline (1 mM, 68% inhibition of the 116000 Da enzyme, 39% inhibition of the 90000 Da enzyme); thymidine (1 mM, 94% inhibition of the 116000 Da enzyme, 88% inhibition of the 90000 Da enzyme)
KM: 0.02 mM for NAD+ (90000 Da protein); 0.077 mM for NAD+ (116000 Da protein)
Specific activity: 0.0017 µmol/min/mg
Subunits: 1 * 90000, two active proteins are detected: MW 90000 Da and 116000 Da, SDS-PAGE; 1 * 116000, two active proteins are detected: MW 90000 Da and 116000 Da, SDS-PAGE
Molecular weight: 90000 Da (1 * 90000, two active proteins are detected: MW 90000 Da and 116000 Da, SDS-PAGE); 116000 Da (1 * 116000, two active proteins are detected: MW 90000 Da and 116000 Da, SDS-PAGE)
pH optimum: 8 (in presence of DNA and histone H1)
Temperature optimum: 5 °C (116000 Da enzyme); 10 °C (90000 Da enzyme)

Aktories, K.; Roesener, S.; Blaschke, U.; Chhatwal, G.S. Botulinum ADP-ribosyltransferase C3. Purification of the enzyme and characterization of the ADP-ribosylation reaction in platelet membranes (1988), Eur. J. Biochem., 172, 445-450.
Organisms: Clostridium botulinum
Natural substrates and products: the enzyme modifies eukaryotic 21000-24000 Da GTP-binding proteins
Substrates and products: NAD+ + (ADP-D-ribosyl)n-acceptor -> nicotinamide + (ADP-D-ribosyl)n+1-acceptor (poly(ADP-ribosyl)ation of 21000-24000 Da platelet membrane proteins)
Activators (+): GDP (increases activity in absence of Mg2+); GTP (increases activity in absence of Mg2+); GTP(gammaS) (increases activity in absence of Mg2+)
KM: 0.002 mM for NAD+
Subunits: x * 25000, SDS-PAGE
Molecular weight: 25000 Da (x * 25000, SDS-PAGE)

Furneaux, H.M.; Pearson, C.K. Adenosine diphosphate ribose transferase from baby-hamster kidney cells (BHK-21/C13). Characterization of the reaction and product (1980), Biochem. J., 187, 91-103.
Organisms: Mesocricetus auratus
Substrates and products: NAD+ + (ADP-D-ribosyl)n-acceptor -> nicotinamide + (ADP-D-ribosyl)n+1-acceptor
Metals and ions: Mg2+ (divalent cation required, Mg2+ preferred to Mn2+, optimal concentration 5 mM); Mn2+ (divalent cation required, Mg2+ preferred to Mn2+)
Activators (+): ATP (5-10 mM, 20-30% stimulation)
Inhibitors (-): NEM (0.5 mM); nicotinamide; thymidine
KM: kinetics for NAD+ utilization are not Michaelis-Menten type
Localisation: cytosol (10% of the activity); nucleus (90% of the activity. Chromatin-bound)
Source tissue: BHK-21 cell
pH optimum: 8
Temperature optimum: 25 °C
Stability: unstable in absence of Mg2+

Schweiger, M.; Auer, B.; Burtscher, H.J.; Hirsch-Kauffmann, M.; Klocker, H.; Schneider, R. The Fritz-Lipmann lecture. DNA repair in human cells. Biochemistry of the hereditary diseases Fanconis anaemia and Cockayne syndrome (1987), Eur. J. Biochem., 165, 235-242.
Organisms: Homo sapiens
Natural substrates and products: ADP-ribosylation seems to be involved in regulation of differentiation, the enzyme may be centrally involved in tumorigenic cell transformation, the enzyme appears to be a central controller of cell processes: higher activities shift the cell towards proliferation, low activities shift the cell towards differentiation, role of the enzyme in DNA repair
Substrates and products: NAD+ + (ADP-D-ribosyl)n-acceptor -> nicotinamide + (ADP-D-ribosyl)n+1-acceptor (poly(ADP-ribosyl)ation of topoisomerase I); NAD+ + (ADP-D-ribosyl)n-acceptor -> nicotinamide + (ADP-D-ribosyl)n+1-acceptor (poly(ADP-ribosyl)ation of high mobility group proteins); NAD+ + (ADP-D-ribosyl)n-acceptor -> nicotinamide + (ADP-D-ribosyl)n+1-acceptor (poly(ADP-ribosyl)ation of DNA ligase); NAD+ + (ADP-D-ribosyl)n-acceptor -> nicotinamide + (ADP-D-ribosyl)n+1-acceptor (poly(ADP-ribosyl)ation of endonuclease); NAD+ + (ADP-D-ribosyl)n-acceptor -> nicotinamide + (ADP-D-ribosyl)n+1-acceptor (poly(ADP-ribosyl)ation of topoisomerase II); NAD+ + (ADP-D-ribosyl)n-acceptor -> nicotinamide + (ADP-D-ribosyl)n+1-acceptor (poly(ADP-ribosyl)ation of terminal deoxynucleotidyltransferase); NAD+ + (ADP-D-ribosyl)n-acceptor -> nicotinamide + (ADP-D-ribosyl)n+1-acceptor (poly(ADP-ribosyl)ation of histone); NAD+ + (ADP-D-ribosyl)n-acceptor -> nicotinamide + (ADP-D-ribosyl)n+1-acceptor (poly(ADP-ribosyl)ation of ADP-ribosyltransferase)
Specific activity: 0.325 µmol/min/mg
Localisation: nucleus; polysome

Banasik, M.; Komura, H.; Shimoyama, M.; Ueda, K. Specific inhibitors of poly(ADP-ribose) synthetase and mono(ADP-ribosyl)transferase (1992), J. Biol. Chem., 267, 1569-1575.
Organisms: Bos taurus
Substrates and products: NAD+ + (ADP-D-ribosyl)n-acceptor -> nicotinamide + (ADP-D-ribosyl)n+1-acceptor
Metals and ions: Mg2+ (activates)
Activators (+): 4-[[[6-cyano-1-[(1-methyl-1H-imidazol-5-yl)methyl]-1,2,3,4,6,7-hexahydroquinolin-3-yl](pyridin-2-ylsulfonyl)amino]methyl]-N,N-dimethylpiperidine-1-carboxamide (activates in presence of Mg2+, inhibits in absence of Mg2+); harmaline hydrochloride (activates more strongly in absence of Mg2+ than in presence of Mg2+); Phthalic acid (activates more strongly in absence of Mg2+ than in presence of Mg2+)
Inhibitors (-): 1(2H)-phthalazinone (IC50: 0.012 mM); 1,2-benzopyrone (IC50: 2.8 mM); 1,3-benzodiazine (IC50: 2.0 mM); 1,3-dihydroxynaphthalene (IC50: 1.3 mM); 1,4-benzoquinone (IC50: 0.4 mM); 1,4-naphthalenedione (IC50: 0.25 mM); 1,5-dihydroxyisoquinoline (IC50: 0.00039 mM); 1,8-naphthalimide (IC50: 0.0014 mM); 1-hydroxy-2-methyl-4-aminonaphthalene (IC50: 1.3 mM); 1-hydroxyisoquinoline (IC50: 0.007 mM); 1-Indanone (IC50: 0.81 mM); 1-methylnicotinamide chloride (IC50: 3.8 mM); 2,3-benzodiazine (IC50: 0.15 mM); 2,3-dichloro-1,4-naphthoquinone (IC50: 0.26 mM); 2,3-dihydro-1,4-phthalazinedione (IC50: 0.03 mM); 2,4(1H,3H)-quinazolinedione (IC50: 0.0081 mM); 2,6-difluorobenzamide (IC50: 0.18 mM); 2-acetamidobenzamide (IC50: 1.0 mM); 2-amino-3-chloro-1,4-naphthoquinone (IC50: 0.82 mM); 2-Aminobenzamide (IC50: 0.65 mM); 2-bromobenzamide (IC50: 2.9 mM); 2-chlorobenzamide (IC50: 1.0 mM); 2-fluorobenzamide (IC50: 0.12 mM); 2-Hydroxy-1,4-naphthoquinone (IC50: 0.33 mM); 2-hydroxybenzamide (IC50: 0.82 mM); 2-mercapto-4(3H)-quinazolinone (IC50: 0.044 mM); 2-Methoxybenzamide (IC50: 0.2 mM); 2-methyl-1,4-benzopyrone (IC50: 0.045 mM); 2-methyl-1,4-naphthoquinone (IC50: 0.42 mM); 2-methyl-3-phytyl-1,4-naphthoquinone (IC50: 0.52 mM); 2-methyl-4(3H)-quinazolinone (IC50: 0.056 mM); 2-methylbenzamide (IC50: 1.5 mM); 2-methylchromone (IC50: 0.045 mM); 2-nitro-6(5H)-phenanthridione (IC50: 0.00035 mM); 2-phenylchromone (IC50: 0.022 mM); 2-trichloromethyl-4(3H)-quinazolinone (IC50: 2.2 mM); 2H-benz[c]isoquinolin-1-one (IC50: 0.0003 mM); 2H-benz[de]isoquinoline-1,3-dione (IC50: 0.0014 mM); 3,4-dihydro-1(2H)-naphthalenone (IC50: 0.31 mM); 3,5-dibromosalicylamide (IC50: 0.56 mM); 3,5-dimethoxybenzamide (IC50: 1.2 mM); 3,5-dinitrobenzamide (IC50: 2.5 mM); 3-(N,N-dimethylamino)benzamide (IC50: 0.12 mM); 3-Acetamidobenzamide (IC50: 0.012 mM); 3-acetamidosalicylamide (IC50: 2.0 mM); 3-aminobenzamide (IC50: 0.33 mM); 3-Aminophthalhydrazide (IC50: 0.023 mM); 3-bromobenzamide (IC50: 0.055 mM); 3-Chlorobenzamide (IC50: 0.22 mM); 3-Fluorobenzamide (IC50: 0.2 mM); 3-Hydroxybenzamide (IC50: 0.0091 mM); 3-Methoxybenzamide (IC50: 0.017 mM); 3-Methylbenzamide (IC50: 0.19 mM); 3-nitrobenzamide (IC50: 0.16 mM); 3-nitrophthalhydrazide (IC50: 0.072 mM); 3-nitrosalicylamide (IC50: 1.6 mM); 4,8-dihydroxy-2-quinolinecarboxylic acid (IC50: 0.19 mM); 4-amino-1,8-naphthalimide (IC50: 0.00018 mM); 4-Aminobenzamide (IC50: 1.8 mM); 4-aminophthalhydrazide (IC50: 0.29 mM); 4-bromobenzamide (IC50: 2.2 mM); 4-chlorobenzamide (IC50: 0.3 mM); 4-chromanone (IC50: 0.72 mM); 4-fluorobenzamide (IC50: 0.2 mM); 4-hydroxy-2-methylquinoline (IC50: 0.074 mM); 4-hydroxy-2-quinolinecarboxylic acid (IC50: 0.67 mM); 4-hydroxybenzamide (IC50: 0.28 mM); 4-Hydroxycoumarin (IC50: 0.57 mM); 4-hydroxypyridine (IC50: 2.3 mM); 4-hydroxyquinazoline (IC50: 0.0095 mM); 4-hydroxyquinoline (IC50: 0.08 mM); 4-methoxybenzamide (IC50: 1.1 mM); 4-methylbenzamide (IC50: 1.8 mM); 4-nitrophthalhydrazide (IC50: 0.51 mM); 4-[[[6-cyano-1-[(1-methyl-1H-imidazol-5-yl)methyl]-1,2,3,4,6,7-hexahydroquinolin-3-yl](pyridin-2-ylsulfonyl)amino]methyl]-N,N-dimethylpiperidine-1-carboxamide (activates in presence of Mg2+, inhibits in absence of Mg2+); 5-acetamidosalicylamide (IC50: 0.045 mM); 5-aminosalicylamide (IC50: 0.1 mM); 5-Bromouracil (IC50: 0.16 mM); 5-Bromouridine (IC50: 0.21 mM); 5-chlorosalicylamide (IC50: 0.19 mM); 5-Chlorouracil (IC50: 0.27 mM); 5-hydroxy-1,4-naphthoquinone (IC50: 0.25 mM); 5-Hydroxy-2-methyl-1,4-naphthoquinone (IC50: 0.7 mM); 5-Iodouracil (IC50: 0.071 mM); 5-iodouridine (IC50: 0.043 mM); 5-Methylnicotinamide (IC50: 0.35 mM); 5-methyluracil (IC50: 0.29 mM); 5-Nitrouracil (IC50: 0.43 mM); 6(5H)-phenanthridinone (IC50: 0.0003 mM); 6-aminocoumarin (IC50: 0.85 mM); 6-aminonicotinamide (IC50: 1.1 mM); 8-acetamidocarsalam (IC50: 1.4 mM); acetophenone (IC50: 2.3 mM); all-trans-retinal (IC50: 0.45 mM); alpha-picolinamide (IC50: 0.25 mM); arachidonic acid; Benzamide (IC50: 0.22 mM); benzoyleneurea (IC50: 0.0081 mM)
Inhibitors (-): carbonylsalicylamide (IC50: 0.46 mM); carsalam (5 mM, 88% inhibition in presence of Mg2+, 68% inhibition in absence of Mg2+); Chlorthenoxazin (IC50: 0.0085 mM); chromone-2-carboxylic acid (IC50: 0.56 mM); cyclohexanecarboxamide (IC50: 0.62 mM); EDTA (5 mM, 41% inhibition in presence of Mg2+, 2% inhibition in absence of Mg2+); flavone (IC50: 0.022 mM); gamma-linolenic acid (IC50: 0.12 mM); Isonicotinamide (IC50: 0.99 mM); Isoquinoline (5 mM, 47% inhibition in presence of Mg2+, 34% inhibition in absence of Mg2+); linoleic acid (IC50: 0.048 mM); linolenic acid (IC50: 0.11 mM); m-acetamidoacetophenone (IC50: 0.93 mM); m-aminoacetophenone (IC50: 1.9 mM); m-hydroxyacetophenone (IC50: 0.6 mM); m-phthalamide (IC50: 0.05 mM); menadione sodium bisulfite (IC50: 0.72 mM); N-(2-chloroethyl)1,8-naphthalamide (IC50: above 1.8 mM); N-hydroxynaphthalimide sodium salt (IC50: 0.45 mM); nicotinamide (IC50: 0.21 mM); norharman (IC50: 4.7 mM); novobiocin (IC50: 2.2 mM, 5 mM, 90% inhibition in presence of Mg2+, 59% inhibition in absence of Mg2+); oleic acid (IC50: 0.082 mM); palmitoleic acid (IC50: 0.095 mM); phthalamide (IC50: 1.0 mM); Phthalazine (5 mM, 91% inhibition in presence of Mg2+, 79% inhibition in absence of Mg2+); Quinazoline (5 mM, 63% inhibition in presence of Mg2+, 50% inhibition in absence of Mg2+); reserpine (IC50: 0.79 mM); thiobenzamide (IC50: 0.62 mM); Thionicotinamide (IC50: 1.8 mM); thymidine (IC50: 0.18 mM); trans-decahydro-1-naphthalenone (IC50: 4.3 mM); vitamin K1 (IC50: 0.0019 mM); vitamin K3 (IC50: 0.42 mM); xanthurenic acid (5 mM, 88% inhibition in presence of Mg2+, 65% inhibition in absence of Mg2+)
IC50: 0.00018 mM for 4-amino-1,8-naphthalimide (IC50: 0.00018 mM); 0.0003 mM for 2H-benz[c]isoquinolin-1-one (IC50: 0.0003 mM); 0.0003 mM for 6(5H)-phenanthridinone (IC50: 0.0003 mM); 0.00035 mM for 2-nitro-6(5H)-phenanthridione (IC50: 0.00035 mM); 0.00039 mM for 1,5-dihydroxyisoquinoline (IC50: 0.00039 mM); 0.0014 mM for 1,8-naphthalimide (IC50: 0.0014 mM); 0.0014 mM for 2H-benz[de]isoquinoline-1,3-dione (IC50: 0.0014 mM); 0.0019 mM for vitamin K1 (IC50: 0.0019 mM); 0.007 mM for 1-hydroxyisoquinoline (IC50: 0.007 mM); 0.0081 mM for 2,4(1H,3H)-quinazolinedione (IC50: 0.0081 mM); 0.0081 mM for benzoyleneurea (IC50: 0.0081 mM); 0.0085 mM for Chlorthenoxazin (IC50: 0.0085 mM); 0.0091 mM for 3-Hydroxybenzamide (IC50: 0.0091 mM); 0.0095 mM for 4-hydroxyquinazoline (IC50: 0.0095 mM); 0.012 mM for 3-Acetamidobenzamide (IC50: 0.012 mM); 0.012 mM for 1(2H)-phthalazinone (IC50: 0.012 mM); 0.017 mM for 3-Methoxybenzamide (IC50: 0.017 mM); 0.022 mM for flavone (IC50: 0.022 mM); 0.022 mM for 2-phenylchromone (IC50: 0.022 mM); 0.023 mM for 3-Aminophthalhydrazide (IC50: 0.023 mM); 0.03 mM for 2,3-dihydro-1,4-phthalazinedione (IC50: 0.03 mM); 0.043 mM for 5-iodouridine (IC50: 0.043 mM); 0.044 mM for 2-mercapto-4(3H)-quinazolinone (IC50: 0.044 mM); 0.045 mM for 2-methyl-1,4-benzopyrone (IC50: 0.045 mM); 0.045 mM for 2-methylchromone (IC50: 0.045 mM); 0.045 mM for 5-acetamidosalicylamide (IC50: 0.045 mM); 0.048 mM for linoleic acid (IC50: 0.048 mM); 0.05 mM for m-phthalamide (IC50: 0.05 mM); 0.055 mM for 3-bromobenzamide (IC50: 0.055 mM); 0.056 mM for 2-methyl-4(3H)-quinazolinone (IC50: 0.056 mM); 0.071 mM for 5-Iodouracil (IC50: 0.071 mM); 0.072 mM for 3-nitrophthalhydrazide (IC50: 0.072 mM); 0.074 mM for 4-hydroxy-2-methylquinoline (IC50: 0.074 mM); 0.08 mM for 4-hydroxyquinoline (IC50: 0.08 mM); 0.082 mM for oleic acid (IC50: 0.082 mM); 0.095 mM for palmitoleic acid (IC50: 0.095 mM); 0.1 mM for 5-aminosalicylamide (IC50: 0.1 mM); 0.11 mM for linolenic acid (IC50: 0.11 mM); 0.12 mM for gamma-linolenic acid (IC50: 0.12 mM); 0.12 mM for 2-fluorobenzamide (IC50: 0.12 mM); 0.12 mM for 3-(N,N-dimethylamino)benzamide (IC50: 0.12 mM); 0.15 mM for 2,3-benzodiazine (IC50: 0.15 mM); 0.16 mM for 5-Bromouracil (IC50: 0.16 mM); 0.16 mM for 3-nitrobenzamide (IC50: 0.16 mM); 0.18 mM for thymidine (IC50: 0.18 mM); 0.18 mM for 2,6-difluorobenzamide (IC50: 0.18 mM); 0.19 mM for 3-Methylbenzamide (IC50: 0.19 mM); 0.19 mM for 4,8-dihydroxy-2-quinolinecarboxylic acid (IC50: 0.19 mM); 0.19 mM for 5-chlorosalicylamide (IC50: 0.19 mM); 0.2 mM for 2-Methoxybenzamide (IC50: 0.2 mM); 0.2 mM for 3-Fluorobenzamide (IC50: 0.2 mM); 0.2 mM for 4-fluorobenzamide (IC50: 0.2 mM); 0.21 mM for nicotinamide (IC50: 0.21 mM); 0.21 mM for 5-Bromouridine (IC50: 0.21 mM); 0.22 mM for Benzamide (IC50: 0.22 mM); 0.22 mM for 3-Chlorobenzamide (IC50: 0.22 mM); 0.25 mM for 5-hydroxy-1,4-naphthoquinone (IC50: 0.25 mM); 0.25 mM for 1,4-naphthalenedione (IC50: 0.25 mM); 0.25 mM for alpha-picolinamide (IC50: 0.25 mM); 0.26 mM for 2,3-dichloro-1,4-naphthoquinone (IC50: 0.26 mM); 0.27 mM for 5-Chlorouracil (IC50: 0.27 mM); 0.28 mM for 4-hydroxybenzamide (IC50: 0.28 mM); 0.29 mM for 5-methyluracil (IC50: 0.29 mM); 0.29 mM for 4-aminophthalhydrazide (IC50: 0.29 mM); 0.3 mM for 4-chlorobenzamide (IC50: 0.3 mM); 0.31 mM for 3,4-dihydro-1(2H)-naphthalenone (IC50: 0.31 mM); 0.33 mM for 2-Hydroxy-1,4-naphthoquinone (IC50: 0.33 mM); 0.33 mM for 3-aminobenzamide (IC50: 0.33 mM); 0.35 mM for 5-Methylnicotinamide (IC50: 0.35 mM); 0.4 mM for 1,4-benzoquinone (IC50: 0.4 mM); 0.42 mM for 2-methyl-1,4-naphthoquinone (IC50: 0.42 mM); 0.42 mM for vitamin K3 (IC50: 0.42 mM); 0.43 mM for 5-Nitrouracil (IC50: 0.43 mM); 0.45 mM for all-trans-retinal (IC50: 0.45 mM); 0.45 mM for N-hydroxynaphthalimide sodium salt (IC50: 0.45 mM); 0.46 mM for carbonylsalicylamide (IC50: 0.46 mM); 0.51 mM for 4-nitrophthalhydrazide (IC50: 0.51 mM); 0.52 mM for 2-methyl-3-phytyl-1,4-naphthoquinone (IC50: 0.52 mM); 0.56 mM for 3,5-dibromosalicylamide (IC50: 0.56 mM)
IC50: 0.56 mM for chromone-2-carboxylic acid (IC50: 0.56 mM); 0.57 mM for 4-Hydroxycoumarin (IC50: 0.57 mM); 0.6 mM for m-hydroxyacetophenone (IC50: 0.6 mM); 0.62 mM for thiobenzamide (IC50: 0.62 mM); 0.62 mM for cyclohexanecarboxamide (IC50: 0.62 mM); 0.65 mM for 2-Aminobenzamide (IC50: 0.65 mM); 0.67 mM for 4-hydroxy-2-quinolinecarboxylic acid (IC50: 0.67 mM); 0.7 mM for 5-Hydroxy-2-methyl-1,4-naphthoquinone (IC50: 0.7 mM); 0.72 mM for menadione sodium bisulfite (IC50: 0.72 mM); 0.72 mM for 4-chromanone (IC50: 0.72 mM); 0.79 mM for reserpine (IC50: 0.79 mM); 0.81 mM for 1-Indanone (IC50: 0.81 mM); 0.82 mM for 2-hydroxybenzamide (IC50: 0.82 mM); 0.82 mM for 2-amino-3-chloro-1,4-naphthoquinone (IC50: 0.82 mM); 0.85 mM for 6-aminocoumarin (IC50: 0.85 mM); 0.93 mM for m-acetamidoacetophenone (IC50: 0.93 mM); 0.99 mM for Isonicotinamide (IC50: 0.99 mM); 1 mM for 2-chlorobenzamide (IC50: 1.0 mM); 1 mM for 2-acetamidobenzamide (IC50: 1.0 mM); 1 mM for phthalamide (IC50: 1.0 mM); 1.1 mM for 6-aminonicotinamide (IC50: 1.1 mM); 1.1 mM for 4-methoxybenzamide (IC50: 1.1 mM); 1.2 mM for 3,5-dimethoxybenzamide (IC50: 1.2 mM); 1.3 mM for 1,3-dihydroxynaphthalene (IC50: 1.3 mM); 1.3 mM for 1-hydroxy-2-methyl-4-aminonaphthalene (IC50: 1.3 mM); 1.4 mM for 8-acetamidocarsalam (IC50: 1.4 mM); 1.5 mM for 2-methylbenzamide (IC50: 1.5 mM); 1.6 mM for 3-nitrosalicylamide (IC50: 1.6 mM); 1.8 mM for Thionicotinamide (IC50: 1.8 mM); 1.8 mM for 4-Aminobenzamide (IC50: 1.8 mM); 1.8 mM for 4-methylbenzamide (IC50: 1.8 mM); 1.8 mM for N-(2-chloroethyl)1,8-naphthalamide (IC50: above 1.8 mM); 1.9 mM for m-aminoacetophenone (IC50: 1.9 mM); 2 mM for 1,3-benzodiazine (IC50: 2.0 mM); 2 mM for 3-acetamidosalicylamide (IC50: 2.0 mM); 2.2 mM for 4-bromobenzamide (IC50: 2.2 mM); 2.2 mM for 2-trichloromethyl-4(3H)-quinazolinone (IC50: 2.2 mM); 2.2 mM for novobiocin (IC50: 2.2 mM, 5 mM, 90% inhibition in presence of Mg2+, 59% inhibition in absence of Mg2+); 2.3 mM for acetophenone (IC50: 2.3 mM); 2.3 mM for 4-hydroxypyridine (IC50: 2.3 mM); 2.5 mM for 3,5-dinitrobenzamide (IC50: 2.5 mM); 2.8 mM for 1,2-benzopyrone (IC50: 2.8 mM); 2.9 mM for 2-bromobenzamide (IC50: 2.9 mM); 3.8 mM for 1-methylnicotinamide chloride (IC50: 3.8 mM); 4.3 mM for trans-decahydro-1-naphthalenone (IC50: 4.3 mM); 4.7 mM for norharman (IC50: 4.7 mM)
Source tissue: thymus

Werner, E.; Sohst, S.; Gropp, F.; Simon, D.; Wagner, H.; Kroeger, H. Presence of poly (ADP-ribose) polymerase and poly (ADP-ribose) glycohydrolase in the dinoflagellate Crypthecodinium cohnii (1984), Eur. J. Biochem., 139, 81-86.
Organisms: Cryptothecodinium cohnii
Substrates and products: NAD+ + (ADP-D-ribosyl)n-acceptor -> nicotinamide + (ADP-D-ribosyl)n+1-acceptor (poly(ADP-ribosyl)ation of histone)
Activators (+): DNA (required)
Inhibitors (-): 5-Methylnicotinamide (0.15 mM, 31% inhibition); Benzamide (0.15 mM, 48% inhibition); nicotinamide (0.15 mM, 25% inhibition); theophylline (0.15 mM, 62% inhibition); thymidine (0.15 mM, 39% inhibition)

De Murcia, G.; Huletsky, A.; Poirier, G.G. Modulation of chromatin structure by poly(ADP-ribosyl)ation (1988), Biochem. Cell Biol., 66, 626-635.
Organisms: Bos taurus
Natural substrates and products: cuts produced in vivo on DNA during DNA repair activate the enzyme, which then synthesiszes poly(ADP-ribose) on histone H1, in particular, and contributes to the opening of the 25 nm chromatin fiber, resulting in the increased accessibility of DNA to excision repair enzymes
Substrates and products: NAD+ + (ADP-D-ribosyl)n-acceptor -> nicotinamide + (ADP-D-ribosyl)n+1-acceptor (poly(ADP-ribosyl)ation of histone H1)
Activators (+): DNA (the enzyme is completely dependent on the presence of DNA containing single or double stranded breaks. Activation results in a decondensation of chromatin superstructure in vitro, which is caused mainly by hyper(ADP-ribosyl)ation of histone H1)
Localisation: nucleus

Satoh, M.S.; Lindahl, T. Role of poly(ADP-ribose) formation in DNA repair (1992), Nature, 356, 356-358.
Organisms: Homo sapiens
Natural substrates and products: role of the enzyme in DNA repair, the unmodified polymerase molecules bind tightly to DNA strand breaks: auto-poly(ADP-ribosyl)ation of the protein then effects its release and allows access to lesions for DNA repair enzymes
Substrates and products: NAD+ + (ADP-D-ribosyl)n-acceptor -> nicotinamide + (ADP-D-ribosyl)n+1-acceptor (auto-poly(ADP-ribosyl)ation)
Activators (+): DNA (enzyme has an N-terminal binding domain)

Rankin, P.W.; Jacobson, E.L.; benjamin, R.C.; Moss, J.; Jacobson, M.K. Quantitative studies of inhibitors of ADP-ribosylation in vitro and in vivo (1989), J. Biol. Chem., 264, 4312-4317.
Organisms: Bos taurus
Substrates and products: NAD+ + (ADP-D-ribosyl)n-acceptor -> nicotinamide + (ADP-D-ribosyl)n+1-acceptor
Inhibitors (-): 1-methylnicotinamide chloride (IC50: 1.7 mM); 2-Aminobenzamide (IC50: 0.1 mM); 3-aminobenzamide (IC50: 0.0054); 3-isobutyl-1-methylxanthine (IC50: 3.1 mM); 3-Methoxybenzamide (IC50: 0.0034 mM); 4-Aminobenzamide (IC50: 0.4 mM); 5-bromodeoxyuridine (IC50: 0.015 mM); 5-Methylnicotinamide (IC50: 0.07); 8-Methylnicotinamide (IC50: 7.8 mM); Benzamide (IC50: 0.0033 mM); Caffeine (IC50: 1.4 mM); hypoxanthine (IC50: 1.7 mM); Isonicotinate hydrazide (IC50: 4.8 MM); nicotinamide (IC50: 0.031 mM); Pyrazinamide (IC50: 0.13 mM); Theobromine (IC50: 0.11 mM); theophylline (IC50: 0.0046); thymidine (IC50: 0.043); Zn2+ (ZnCl2, IC50: 0.077 mM)
IC50: 0.0033 mM for Benzamide (IC50: 0.0033 mM); 0.0034 mM for 3-Methoxybenzamide (IC50: 0.0034 mM); 0.0054 mM for 3-aminobenzamide (IC50: 0.0054); 0.015 mM for 5-bromodeoxyuridine (IC50: 0.015 mM); 0.031 mM for nicotinamide (IC50: 0.031 mM); 0.043 mM for thymidine (IC50: 0.043 mM); 0.046 mM for theophylline (IC50: 0.046 mM); 0.07 mM for 5-Methylnicotinamide (IC50: 0.07 mM); 0.077 mM for Zn2+ (ZnCl2, IC50: 0.077 mM); 0.1 mM for 2-Aminobenzamide (IC50: 0.1 mM); 0.11 mM for Theobromine (IC50: 0.11 mM); 0.13 mM for Pyrazinamide (IC50: 0.13 mM); 0.4 mM for 4-Aminobenzamide (IC50: 0.4 mM); 1.4 mM for Caffeine (IC50: 1.4 mM); 1.7 mM for hypoxanthine (IC50: 1.7 mM); 1.7 mM for 1-methylnicotinamide chloride (IC50: 1.7 mM); 3.1 mM for 3-isobutyl-1-methylxanthine (IC50: 3.1 mM); 4.8 mM for Isonicotinate hydrazide (IC50: 4.8 mM); 7.8 mM for 8-Methylnicotinamide (IC50: 7.8 mM)
Source tissue: thymus

Ritter, H.; Koch-Nolte, F.; Marquez, V.E.; Schulz, G.E. Substrate binding and catalysis of ecto-ADP-ribosyltransferase 2.2 from rat (2003), Biochemistry, 42, 10155-10162.
Organisms: Rattus norvegicus
Substrates and products: NAD+ + H2O -> nicotinamide + ADP-ribose
KM: 0.02 mM for NAD+ (hydrolysis of NAD+, wild-type enzyme)
kcat: 0.0002 s-1 for NAD+ (hydrolysis of NAD+, mutant enzyme Q187A/189A); 0.0005 s-1 for NAD+ (hydrolysis of NAD+, mutant enzyme E189I); 0.002 s-1 for NAD+ (hydrolysis of NAD+, mutant enzyme E189A); 0.002 s-1 for NAD+ (hydrolysis of NAD+, mutant enzyme E189S); 12 s-1 for NAD+ (hydrolysis of NAD+, wild-type enzyme)
Variants: E189A (about 5200fold decrease in NAD+ hydrolysis activity); E189I (20000fold decrease in NAD+ hydrolysis activity); E189S (about 5200fold decrease in NAD+ hydrolysis activity); Q187A/E189A (50000fold decrease in NAD+ hydrolysis activity)
Crystal structure: structures of complexes between wild-type and two mutant enzymes (E189I and E189A) on the one hand and the substrate analogues beta-methylenethiazole-4-carboxamideadenine dinucleotide and NADH as well as the substrate NAD+ on the other

Wilde, C.; Vogelsgesang, M.; Aktories, K. Rho-specific Bacillus cereus ADP-ribosyltransferase C3cer cloning and characterization (2003), Biochemistry, 42, 9694-9702.
Organisms: Bacillus cereus, Bacillus cereus 2339
Substrates and products: NAD+ + RhoA -> nicotinamide (ADP-D-ribosyl)-RhoA [Bacillus cereus, Bacillus cereus 2339]; NAD+ + RhoB -> nicotinamide (ADP-D-ribosyl)-RhoB [Bacillus cereus, Bacillus cereus 2339]; NAD+ + RhoC -> nicotinamide (ADP-D-ribosyl)-RhoC (weak activity) [Bacillus cereus, Bacillus cereus 2339]
KM: 0.0171 mM for NAD+ (pH 7.3, 37°C, cosubstrate RhoC) [Bacillus cereus]; 0.0208 mM for NAD+ (pH 7.3, 37°C, cosubstrate RhoA) [Bacillus cereus]; 0.0564 mM for NAD+ (pH 7.3, 37°C, cosubstrate RhoB) [Bacillus cereus]
Specific activity: 22.25 µmol/min/mg [Bacillus cereus]
Variants: C19A (ADP-ribosyltransferase activity is 118% of the wild-type activity) [Bacillus cereus]; E185Q (no ADP-ribosyltransferase activity) [Bacillus cereus]; Q183E (no ADP-ribosyltransferase activity) [Bacillus cereus]; R155E (ADP-ribosyltransferase activity is 0.2% of the wild-type activity) [Bacillus cereus]; R59K (ADP-ribosyltransferase activity is 1.1% of the wild-type activity) [Bacillus cereus]; R59K/R97K (no ADP-ribosyltransferase activity) [Bacillus cereus]; R97K (ADP-ribosyltransferase activity is 1.9% of the wild-type activity) [Bacillus cereus]; T178A (ADP-ribosyltransferase activity is 1.3% of the wild-type activity) [Bacillus cereus]; T178A/Q183E (no ADP-ribosyltransferase activity) [Bacillus cereus]; Y151V (ADP-ribosyltransferase activity is 1.6% of the wild-type activity) [Bacillus cereus]; Y180T (no ADP-ribosyltransferase activity) [Bacillus cereus]
pI: 9.3 (theoretical value) [Bacillus cereus]
Cloning: expression in Escherichia coli [Bacillus cereus]

Bannas, P.; Adriouch, S.; Kahl, S.; Braasch, F.; Haag, F.; Koch-Nolte, F. Activity and specificity of toxin-related mouse T cell ecto-ADP-ribosyltransferase ART2.2 depends on its association with lipid rafts (2005), Blood, 105, 3663-3670.
Organisms: Mus musculus
Natural substrates and products: additional information; comment, then products: raft association focuses ART2.2 on specific targets that constitutively or inducibly assoiate with lipid rafts (not stated)
Substrates and products: raft association focuses ART2.2 on specific targets that constitutively or inducibly assoiate with lipid rafts; products: (not stated); NAD+ + lymphocyte function-associated antigen LFA-1 -> nicotinamide +
Source tissue: lymphoma cell transfectants expressing either ART2.2 with its native anchor (RT2.2-GPI) or ART2.2 with a grafted transmembrane anchor; T-cell lymphoma cell

Garcia-Salcedo, J.A.; Gijon, P.; Nolan, D.P.; Tebabi, P.; Pays, E. A chromosomal SIR2 homologue with both histone NAD-dependent ADP-ribosyltransferase and deacetylase activities is involved in DNA repair in Trypanosoma brucei (2003), EMBO J., 22, 5851-5862.
Organisms: Trypanosoma brucei
Natural substrates and products: NAD+ + histone H2A -> nicotinamide + (ADP-D-ribosyl)-histone H2A (the enzyme catalyses both ADP-ribosylation and deacetylation of histones, particulary H2A and H2B. Histone modification by TbSIR2RP1 is involved in DNA repair); NAD+ + histone H2B -> nicotinamide + (ADP-D-ribosyl)-histone H2B (the enzyme catalyses both ADP-ribosylation and deacetylation of histones, particulary H2A and H2B. Histone modification by TbSIR2RP1 is involved in DNA repair)
Substrates and products: NAD+ + histone H2A -> nicotinamide + (ADP-D-ribosyl)-histone H2A (the enzyme catalyses both ADP-ribosylation and deacetylation of histones, particulary H2A and H2B); NAD+ + histone H2B -> nicotinamide + (ADP-D-ribosyl)-histone H2B (the enzyme catalyses both ADP-ribosylation and deacetylation of histones, particulary H2A and H2B)
Localisation: chromatin (TbSIR2RP1 is a nuclear protein that colocalizes with telomeric sequences and minichromosomes)

Enzyme: EC 2.4.2.30: NAD+ ADP-ribosyltransferase.
Class: Transferases > Glycosyltransferases > Pentosyltransferases
Synonyms: (adenosine diphosphoribose)transferase, nicotinamide adenine dinucleotide-protein, 193-kDa vault protein , 2,3,7,8-tetrachlorodibenzo-p-dioxin poly(ADP-ribose) polymerase, adenosine diphosphate ribosyltransferase, ADP-ribosylating thermozyme, ADP-ribosyltransferase, ADP-ribosyltransferase (polymerizing), ADP-ribosyltransferase 3, ADP-ribosyltransferase C3cer, ADP-ribosyltransferase-1, ADPr, ADPRT, ADPRT , ART, ART1, ARTC2.2, ARTD10, ARTD10/PARP10, ARTD11, ARTD14, ARTD3, ARTD7/PARP15, asparagine-specific ADP-ribosyltransferase, B aggressive lymphoma protein 2, C3 exoenzyme, C3larvin toxin, C3lim, CRM66, ecto-ADP-ribosyltransferase, ecto-ADP-ribosyltransferase 2.2, ecto-ADP-ribosyltransferase ART2.2, Exo53, exoenzyme C3, exoenzyme S, exoenzyme T, ExoS, ExoT, exotoxin-S, mART, ModA, ModB, mono(ADP-ribosyl) transferase, mono-ADP-ribosyltransferase, More, msPARP , NAD(+) ADP-ribosyltransferase , NAD+:ADP-ribosyltransferase (polymerizing), NAD-dependent ADP-ribosyltransferase, NAD-protein ADP-ribosyltransferase, NarE, pADPRT, PAR polymerase, PARP, PARP , PARP-1, PARP-7, PARP-related/IalphaI-related H5/proline-rich , PARP1, PARP10, PARP11, PARP3, PARPss, PH5P , poly (ADP-ribose) polymerase, poly (ADP-ribose) polymerase-1, poly(ADP-ribose) polymerase, poly(ADP-ribose) polymerase-1, poly(ADP-ribose) polymerase-11, poly(ADP-ribose) polymerase-like enzyme, poly(ADP-ribose) synthase, poly(ADP-ribose) transferase, poly(ADP-ribosyl)transferase, poly[ADP-ribose] synthetase , scabin, TANK1, TANK1 , TANK2 , tankyrase I, Tankyrase-like protein , Tankyrase-related protein , TbSIR2RP1, TiPARP, TNKS-1, TRF1-interacting ankyrin-related ADP-ribose polymerase, TRF1-interacting ankyrin-related ADP-ribose polymerase , TTS-ExoS, type III-secreted toxin, VahC, VPARP , vsdc
BRENDA pathways: NAD metabolism
KEGG pathways: Nicotinate and nicotinamide metabolism
Aktories 1988, Protein: type c
Rankin 1989, Protein: calf
Ritter 2003, Protein: recombinant enzyme
Ritter 2003, Names used: ecto-ADP-ribosyltransferase 2.2
Wilde 2003, Names used: ADP-ribosyltransferase C3cer [Bacillus cereus]
Bannas 2005, Names used: ecto-ADP-ribosyltransferase ART2.2
Garcia-Salcedo 2003, Names used: NAD-dependent ADP-ribosyltransferase; TbSIR2RP1